Schematic representation of the guanylic nucleotide synthesis pathway
The Critical cis-Acting Element Required for IMD2 Feedback Regulation by GDP Is a TATA Box Located 202 Nucleotides Upstream of the Transcription Start Site. Mafalda Escobar-Henriques, et al. Mol Cell Biol. 2003 Sep;23(17):6267-6278. PMC180940, F1

Schematic representation of the guanylic nucleotide synthesis pathway. Solid lines represent the plasma membrane. ext, extracellular medium; Gua, guanine; int, intracellular medium; PRPP, 5-phosphoribosyl-1-pyrophosphate. Genes are shown in italic type and encode the following enzymatic activities: FCY2, purine cytosine permease; GUA1, guanosine-5′-monophosphate synthetase; GUK1, guanosine-5′-monophosphate kinase; HPT1, hypoxanthine-guanine phosphoribosyltransferase; IMD2, IMD3, and IMD4, IMPDH; RNR, ribonucleotide reductase; and YNK1, nucleoside-5′-diphosphate kinase. IMD1 is not indicated here because it is not expressed (, ) and is thought to be a pseudogene.

Automatic matches of the figure's words to Homo sapiens gene names (unchecked): BRAP, NT5C2, WAS, CD40LG, IL2RG, EMP2
